Pathway: L-valine biosynthesis
Organism: Staphylococcus aureus (strain Mu3 / ATCC 700698)

Class: Amino-acid biosynthesis

Sub-pathway: L-valine from pyruvate
Step 2 of 4: Ketol-acid reductoisomerase (NADP(+)), gene ilvC (SAHV_2041), UniProt A7X4M9, EC 1.1.1.86
  (2R)-2,3-dihydroxy-3-methylbutanoate + NADP(+) = (2S)-2-acetolactate + NADPH + H(+) [RHEA:22068]
  (2R,3R)-2,3-dihydroxy-3-methylpentanoate + NADP(+) = (S)-2-ethyl-2-hydroxy-3-oxobutanoate + NADPH + H(+) [RHEA:13493]
  Cofactors: Mg(2+)
  Evidence for the pathway: by sequence model
Step 3 of 4: Dihydroxy-acid dehydratase, gene ilvD (SAHV_2038), UniProt A7X4M5, EC 4.2.1.9
  (2R)-2,3-dihydroxy-3-methylbutanoate => 3-methyl-2-oxobutanoate + H2O [RHEA:24809]
  (2R,3R)-2,3-dihydroxy-3-methylpentanoate => (S)-3-methyl-2-oxopentanoate + H2O [RHEA:27694]
  Cofactors: [2Fe-2S] cluster, Mg(2+)
  Evidence for the pathway: by sequence model
